Organism: Homo sapiens

Steps:

1. Association of Cyclin B/Cdk1 with replicative origin inhibits pre-RC formation
This event is inferred from the fission yeast. Cyclin B activity is thought to inhibit pre-RC formation by first associating with ORC during DNA replication.
Reaction: Cyclin B:CDK1 + ORC:origin of replication => Cyclin B:CDK1:ORC:origin of replication
Compartment: nucleoplasm
Where:
  Cyclin B:CDK1 = complex of CDK1, CCNB1
  ORC:origin of replication = complex of Orc3, Orc4, p-T195-ORC6, Orc1, Orc2 associated with MCM8, origin of replication, Orc5
  p-T195-ORC6: with O-phospho-L-threonine at 195
  Orc2 associated with MCM8 = complex of MCM8, Orc2
  Cyclin B:CDK1:ORC:origin of replication = complex of Cyclin B:CDK1, ORC:origin of replication
Follows, from another pathway: Formation of ORC(1-6) complex

Members (9): CCNB1, CDK1, MCM8, ORC1, ORC2, ORC3, ORC4, ORC5, ORC6

Pathway: E2F-enabled inhibition of pre-replication complex formation
Reactome R-HSA-113507

Parent pathway: E2F mediated regulation of DNA replication

Under specific conditions, Cyclin B, a mitotic cyclin, can inhibit the functions of pre-replicative complex. E2F1 activates Cdc25A protein which regulates Cyclin B in a positive manner. Cyclin B/Cdk1 function is restored which leads to the disruption of pre-replicative complex. This phenomenon has been demonstrated by Bosco et al (2001) in Drosophila.
PMID: 11090133, 11231579